MNXR174336: beta-primeverosidase

Reaction: Alcohols + a 6-O-(beta-D-xylopyranosyl)-beta-D-glucopyranose = a 6-O-(beta-D-xylopyranosyl)-beta-D-glucopyranoside + H2O
Not balanced or not checked.
EC numbers: 3.2.1.149 (beta-primeverosidase)

The same reaction in each source database:
- ModelSEED rxn17927 (beta-primeverosidase; 3.2.1.149-RXN.c; 6-O-(beta-D-xylopyranosyl)-beta-D-glucopyranoside 6-O-(beta-D-xylosyl)-beta-D-glucohydrolase): H2O + beta-Primeveroside = beta-Primeverose + Alcohols
